Organism: Homo sapiens

Receptors in cell-cell communication lists:
- CADM3 (Cell adhesion molecule 3): listed by CellPhoneDB (via LIANA), Cellinker (via LIANA), ConnectomeDB2025, NicheNet v2; PMID 30131958
- CADM2 (Cell adhesion molecule 2): listed by Cellinker (via LIANA), ConnectomeDB2025, NicheNet v2; PMID 30131958
- ERBB3 (Receptor tyrosine-protein kinase erbB-3): listed by Cellinker (via LIANA), NicheNet v2
- MAG (Myelin-associated glycoprotein): listed by Cellinker (via LIANA), NicheNet v2
- SDK2 (Protein sidekick-2): listed by Cellinker (via LIANA), NicheNet v2
- CADM1 (Cell adhesion molecule 1): listed by ConnectomeDB2025; PMID 30131958
- [this ligand] (Cell adhesion molecule 4): listed by ConnectomeDB2025; PMID 30131958
- ITGB4 (Integrin beta-4): listed by NicheNet v1; predicted

Ligand: CADM4
Protein name: Cell adhesion molecule 4